Source: MiMeDB, the Microbial Metabolites Database

Reactions (main precursor => main product)
CL(15:0cyclo/16:1(9Z)/16:1(9Z)/14:0) => 2-MLCL(15:0cyclo/0:0/16:1(9Z)/14:0); enzyme: Cardiolipin-specific deacylase 1, mitochondrial; found in 2 microbes, among them Saccharomyces cerevisiae, Schizosaccharomyces pombe; source RHEA
CL(15:0cyclo/16:1(9Z)/16:1(9Z)/15:0cyclo) => 2-MLCL(15:0cyclo/0:0/16:1(9Z)/15:0cyclo); enzyme: Cardiolipin-specific deacylase 1, mitochondrial; found in 2 microbes, among them Saccharomyces cerevisiae, Schizosaccharomyces pombe; source RHEA
CL(15:0cyclo/16:1(9Z)/16:1(9Z)/16:0) => 2-MLCL(15:0cyclo/16:0/16:1(9Z)/16:0); enzyme: Cardiolipin-specific deacylase 1, mitochondrial; found in 2 microbes, among them Saccharomyces cerevisiae, Schizosaccharomyces pombe; source RHEA
CL(15:0cyclo/16:1(9Z)/16:1(9Z)/16:1(9Z)) => 2-MLCL(15:0cyclo/0:0/16:1(9Z)/16:1(9Z)); enzyme: Cardiolipin-specific deacylase 1, mitochondrial; found in 2 microbes, among them Saccharomyces cerevisiae, Schizosaccharomyces pombe; source RHEA
CL(15:0cyclo/16:1(9Z)/16:1(9Z)/17:0cycw7c) => 2-MLCL(15:0cyclo/0:0/16:1(9Z)/17:0cycw7c); enzyme: Cardiolipin-specific deacylase 1, mitochondrial; found in 2 microbes, among them Saccharomyces cerevisiae, Schizosaccharomyces pombe; source RHEA
CL(15:0cyclo/16:1(9Z)/16:1(9Z)/18:1(9Z)) => 2-MLCL(15:0cyclo/0:0/16:1(9Z)/18:1(9Z)); enzyme: Cardiolipin-specific deacylase 1, mitochondrial; found in 2 microbes, among them Saccharomyces cerevisiae, Schizosaccharomyces pombe; source RHEA
CL(15:0cyclo/16:1(9Z)/16:1(9Z)/19:0cycv8c) => 2-MLCL(15:0cyclo/0:0/16:1(9Z)/19:0cycv8c); enzyme: Cardiolipin-specific deacylase 1, mitochondrial; found in 2 microbes, among them Saccharomyces cerevisiae, Schizosaccharomyces pombe; source RHEA
CL(15:0cyclo/16:1(9Z)/17:0cycw7c/16:1(9Z)) => 2-MLCL(15:0cyclo/16:1(9Z)/17:0cycw7c/0:0); enzyme: Cardiolipin-specific deacylase 1, mitochondrial; found in 2 microbes, among them Saccharomyces cerevisiae, Schizosaccharomyces pombe; source RHEA
CL(15:0cyclo/16:1(9Z)/17:0cycw7c/17:0cycw7c) => 2-MLCL(15:0cyclo/16:1(9Z)/17:0cycw7c/0:0); enzyme: Cardiolipin-specific deacylase 1, mitochondrial; found in 2 microbes, among them Saccharomyces cerevisiae, Schizosaccharomyces pombe; source RHEA
CL(15:0cyclo/16:1(9Z)/18:1(9Z)/15:0cyclo) => 2-MLCL(15:0cyclo/0:0/18:1(9Z)/15:0cyclo); enzyme: Cardiolipin-specific deacylase 1, mitochondrial; found in 2 microbes, among them Saccharomyces cerevisiae, Schizosaccharomyces pombe; source RHEA
CL(15:0cyclo/16:1(9Z)/18:1(9Z)/16:1(9Z)) => 2-MLCL(15:0cyclo/0:0/18:1(9Z)/16:1(9Z)); enzyme: Cardiolipin-specific deacylase 1, mitochondrial; found in 2 microbes, among them Saccharomyces cerevisiae, Schizosaccharomyces pombe; source RHEA
CL(15:0cyclo/16:1(9Z)/18:1(9Z)/18:1(9Z)) => 2-MLCL(15:0cyclo/0:0/18:1(9Z)/18:1(9Z)); enzyme: Cardiolipin-specific deacylase 1, mitochondrial; found in 2 microbes, among them Saccharomyces cerevisiae, Schizosaccharomyces pombe; source RHEA
CL(15:0cyclo/16:1(9Z)/19:0cycv8c/15:0cyclo) => 2-MLCL(15:0cyclo/16:1(9Z)/19:0cycv8c/0:0); enzyme: Cardiolipin-specific deacylase 1, mitochondrial; found in 2 microbes, among them Saccharomyces cerevisiae, Schizosaccharomyces pombe; source RHEA
CL(15:0cyclo/16:1(9Z)/19:0cycv8c/16:1(9Z)) => 2-MLCL(15:0cyclo/0:0/19:0cycv8c/16:1(9Z)); enzyme: Cardiolipin-specific deacylase 1, mitochondrial; found in 2 microbes, among them Saccharomyces cerevisiae, Schizosaccharomyces pombe; source RHEA
CL(15:0cyclo/16:1(9Z)/19:0cycv8c/19:0cycv8c) => 2-MLCL(15:0cyclo/16:1(9Z)/19:0cycv8c/0:0); enzyme: Cardiolipin-specific deacylase 1, mitochondrial; found in 2 microbes, among them Saccharomyces cerevisiae, Schizosaccharomyces pombe; source RHEA
CL(15:0cyclo/17:0cycw7c/14:0/14:0) => 2-MLCL(15:0cyclo/0:0/14:0/14:0); enzyme: Cardiolipin-specific deacylase 1, mitochondrial; found in 2 microbes, among them Saccharomyces cerevisiae, Schizosaccharomyces pombe; source RHEA
CL(15:0cyclo/17:0cycw7c/14:0/17:0cycw7c) => 2-MLCL(15:0cyclo/0:0/14:0/17:0cycw7c); enzyme: Cardiolipin-specific deacylase 1, mitochondrial; found in 2 microbes, among them Saccharomyces cerevisiae, Schizosaccharomyces pombe; source RHEA
CL(15:0cyclo/17:0cycw7c/15:0cyclo/17:0cycw7c) => 2-MLCL(15:0cyclo/17:0cycw7c/15:0cyclo/0:0); enzyme: Cardiolipin-specific deacylase 1, mitochondrial; found in 2 microbes, among them Saccharomyces cerevisiae, Schizosaccharomyces pombe; source RHEA
CL(15:0cyclo/17:0cycw7c/16:0/16:0) => 2-MLCL(15:0cyclo/0:0/16:0/16:0); enzyme: Cardiolipin-specific deacylase 1, mitochondrial; found in 2 microbes, among them Saccharomyces cerevisiae, Schizosaccharomyces pombe; source RHEA
CL(15:0cyclo/17:0cycw7c/16:0/17:0cycw7c) => 2-MLCL(15:0cyclo/0:0/16:0/17:0cycw7c); enzyme: Cardiolipin-specific deacylase 1, mitochondrial; found in 2 microbes, among them Saccharomyces cerevisiae, Schizosaccharomyces pombe; source RHEA
CL(15:0cyclo/17:0cycw7c/16:1(9Z)/16:1(9Z)) => 2-MLCL(15:0cyclo/0:0/16:1(9Z)/16:1(9Z)); enzyme: Cardiolipin-specific deacylase 1, mitochondrial; found in 2 microbes, among them Saccharomyces cerevisiae, Schizosaccharomyces pombe; source RHEA
CL(15:0cyclo/17:0cycw7c/16:1(9Z)/17:0cycw7c) => 2-MLCL(15:0cyclo/0:0/16:1(9Z)/17:0cycw7c); enzyme: Cardiolipin-specific deacylase 1, mitochondrial; found in 2 microbes, among them Saccharomyces cerevisiae, Schizosaccharomyces pombe; source RHEA
CL(15:0cyclo/17:0cycw7c/17:0cycw7c/14:0) => 2-MLCL(15:0cyclo/0:0/17:0cycw7c/14:0); enzyme: Cardiolipin-specific deacylase 1, mitochondrial; found in 2 microbes, among them Saccharomyces cerevisiae, Schizosaccharomyces pombe; source RHEA
CL(15:0cyclo/17:0cycw7c/17:0cycw7c/15:0cyclo) => 2-MLCL(15:0cyclo/17:0cycw7c/17:0cycw7c/0:0); enzyme: Cardiolipin-specific deacylase 1, mitochondrial; found in 2 microbes, among them Saccharomyces cerevisiae, Schizosaccharomyces pombe; source RHEA
CL(15:0cyclo/17:0cycw7c/17:0cycw7c/16:0) => 2-MLCL(15:0cyclo/0:0/17:0cycw7c/16:0); enzyme: Cardiolipin-specific deacylase 1, mitochondrial; found in 2 microbes, among them Saccharomyces cerevisiae, Schizosaccharomyces pombe; source RHEA
CL(15:0cyclo/17:0cycw7c/17:0cycw7c/16:1(9Z)) => 2-MLCL(15:0cyclo/0:0/17:0cycw7c/16:1(9Z)); enzyme: Cardiolipin-specific deacylase 1, mitochondrial; found in 2 microbes, among them Saccharomyces cerevisiae, Schizosaccharomyces pombe; source RHEA
CL(15:0cyclo/17:0cycw7c/17:0cycw7c/17:0cycw7c) => 2-MLCL(15:0cyclo/0:0/17:0cycw7c/17:0cycw7c); enzyme: Cardiolipin-specific deacylase 1, mitochondrial; found in 2 microbes, among them Saccharomyces cerevisiae, Schizosaccharomyces pombe; source RHEA
CL(15:0cyclo/17:0cycw7c/17:0cycw7c/18:1(9Z)) => 2-MLCL(15:0cyclo/0:0/17:0cycw7c/18:1(9Z)); enzyme: Cardiolipin-specific deacylase 1, mitochondrial; found in 2 microbes, among them Saccharomyces cerevisiae, Schizosaccharomyces pombe; source RHEA
CL(15:0cyclo/17:0cycw7c/17:0cycw7c/19:0cycv8c) => 2-MLCL(15:0cyclo/0:0/17:0cycw7c/19:0cycv8c); enzyme: Cardiolipin-specific deacylase 1, mitochondrial; found in 2 microbes, among them Saccharomyces cerevisiae, Schizosaccharomyces pombe; source RHEA
CL(15:0cyclo/17:0cycw7c/18:1(9Z)/17:0cycw7c) => 2-MLCL(15:0cyclo/0:0/18:1(9Z)/17:0cycw7c); enzyme: Cardiolipin-specific deacylase 1, mitochondrial; found in 2 microbes, among them Saccharomyces cerevisiae, Schizosaccharomyces pombe; source RHEA
CL(15:0cyclo/17:0cycw7c/18:1(9Z)/18:1(9Z)) => 2-MLCL(15:0cyclo/0:0/18:1(9Z)/18:1(9Z)); enzyme: Cardiolipin-specific deacylase 1, mitochondrial; found in 2 microbes, among them Saccharomyces cerevisiae, Schizosaccharomyces pombe; source RHEA
CL(15:0cyclo/17:0cycw7c/19:0cycv8c/17:0cycw7c) => 2-MLCL(15:0cyclo/0:0/19:0cycv8c/17:0cycw7c); enzyme: Cardiolipin-specific deacylase 1, mitochondrial; found in 2 microbes, among them Saccharomyces cerevisiae, Schizosaccharomyces pombe; source RHEA
CL(15:0cyclo/18:1(9Z)/14:0/15:0cyclo) => 2-MLCL(15:0cyclo/18:1(9Z)/14:0/0:0); enzyme: Cardiolipin-specific deacylase 1, mitochondrial; found in 2 microbes, among them Saccharomyces cerevisiae, Schizosaccharomyces pombe; source RHEA
CL(15:0cyclo/18:1(9Z)/14:0/18:1(9Z)) => 2-MLCL(15:0cyclo/0:0/14:0/18:1(9Z)); enzyme: Cardiolipin-specific deacylase 1, mitochondrial; found in 2 microbes, among them Saccharomyces cerevisiae, Schizosaccharomyces pombe; source RHEA
CL(15:0cyclo/18:1(9Z)/15:0cyclo/14:0) => 2-MLCL(15:0cyclo/18:1(9Z)/15:0cyclo/0:0); enzyme: Cardiolipin-specific deacylase 1, mitochondrial; found in 2 microbes, among them Saccharomyces cerevisiae, Schizosaccharomyces pombe; source RHEA
CL(15:0cyclo/18:1(9Z)/15:0cyclo/17:0cycw7c) => 2-MLCL(15:0cyclo/18:1(9Z)/15:0cyclo/0:0); enzyme: Cardiolipin-specific deacylase 1, mitochondrial; found in 2 microbes, among them Saccharomyces cerevisiae, Schizosaccharomyces pombe; source RHEA
CL(15:0cyclo/18:1(9Z)/15:0cyclo/18:1(9Z)) => 2-MLCL(15:0cyclo/0:0/15:0cyclo/18:1(9Z)); enzyme: Cardiolipin-specific deacylase 1, mitochondrial; found in 2 microbes, among them Saccharomyces cerevisiae, Schizosaccharomyces pombe; source RHEA
CL(15:0cyclo/18:1(9Z)/15:0cyclo/19:0cycv8c) => 2-MLCL(15:0cyclo/18:1(9Z)/15:0cyclo/0:0); enzyme: Cardiolipin-specific deacylase 1, mitochondrial; found in 2 microbes, among them Saccharomyces cerevisiae, Schizosaccharomyces pombe; source RHEA
CL(15:0cyclo/18:1(9Z)/16:0/16:0) => 2-MLCL(15:0cyclo/18:1(9Z)/16:0/0:0); enzyme: Cardiolipin-specific deacylase 1, mitochondrial; found in 2 microbes, among them Saccharomyces cerevisiae, Schizosaccharomyces pombe; source RHEA
CL(15:0cyclo/18:1(9Z)/16:0/18:1(9Z)) => 2-MLCL(15:0cyclo/0:0/16:0/18:1(9Z)); enzyme: Cardiolipin-specific deacylase 1, mitochondrial; found in 2 microbes, among them Saccharomyces cerevisiae, Schizosaccharomyces pombe; source RHEA
CL(15:0cyclo/18:1(9Z)/16:1(9Z)/16:1(9Z)) => 2-MLCL(15:0cyclo/18:1(9Z)/16:1(9Z)/0:0); enzyme: Cardiolipin-specific deacylase 1, mitochondrial; found in 2 microbes, among them Saccharomyces cerevisiae, Schizosaccharomyces pombe; source RHEA
CL(15:0cyclo/18:1(9Z)/16:1(9Z)/18:1(9Z)) => 2-MLCL(15:0cyclo/0:0/16:1(9Z)/18:1(9Z)); enzyme: Cardiolipin-specific deacylase 1, mitochondrial; found in 2 microbes, among them Saccharomyces cerevisiae, Schizosaccharomyces pombe; source RHEA
CL(15:0cyclo/18:1(9Z)/17:0cycw7c/15:0cyclo) => 2-MLCL(15:0cyclo/18:1(9Z)/17:0cycw7c/0:0); enzyme: Cardiolipin-specific deacylase 1, mitochondrial; found in 2 microbes, among them Saccharomyces cerevisiae, Schizosaccharomyces pombe; source RHEA
CL(15:0cyclo/18:1(9Z)/17:0cycw7c/17:0cycw7c) => 2-MLCL(15:0cyclo/18:1(9Z)/17:0cycw7c/0:0); enzyme: Cardiolipin-specific deacylase 1, mitochondrial; found in 2 microbes, among them Saccharomyces cerevisiae, Schizosaccharomyces pombe; source RHEA
CL(15:0cyclo/18:1(9Z)/17:0cycw7c/18:1(9Z)) => 2-MLCL(15:0cyclo/18:1(9Z)/17:0cycw7c/0:0); enzyme: Cardiolipin-specific deacylase 1, mitochondrial; found in 2 microbes, among them Saccharomyces cerevisiae, Schizosaccharomyces pombe; source RHEA
CL(15:0cyclo/18:1(9Z)/18:1(9Z)/14:0) => 2-MLCL(15:0cyclo/0:0/18:1(9Z)/14:0); enzyme: Cardiolipin-specific deacylase 1, mitochondrial; found in 2 microbes, among them Saccharomyces cerevisiae, Schizosaccharomyces pombe; source RHEA
CL(15:0cyclo/18:1(9Z)/18:1(9Z)/15:0cyclo) => 2-MLCL(15:0cyclo/0:0/18:1(9Z)/15:0cyclo); enzyme: Cardiolipin-specific deacylase 1, mitochondrial; found in 2 microbes, among them Saccharomyces cerevisiae, Schizosaccharomyces pombe; source RHEA
CL(15:0cyclo/18:1(9Z)/18:1(9Z)/16:0) => 2-MLCL(15:0cyclo/0:0/18:1(9Z)/16:0); enzyme: Cardiolipin-specific deacylase 1, mitochondrial; found in 2 microbes, among them Saccharomyces cerevisiae, Schizosaccharomyces pombe; source RHEA
CL(15:0cyclo/18:1(9Z)/18:1(9Z)/16:1(9Z)) => 2-MLCL(15:0cyclo/0:0/18:1(9Z)/16:1(9Z)); enzyme: Cardiolipin-specific deacylase 1, mitochondrial; found in 2 microbes, among them Saccharomyces cerevisiae, Schizosaccharomyces pombe; source RHEA
CL(15:0cyclo/18:1(9Z)/18:1(9Z)/17:0cycw7c) => 2-MLCL(15:0cyclo/0:0/18:1(9Z)/17:0cycw7c); enzyme: Cardiolipin-specific deacylase 1, mitochondrial; found in 2 microbes, among them Saccharomyces cerevisiae, Schizosaccharomyces pombe; source RHEA
CL(15:0cyclo/18:1(9Z)/18:1(9Z)/18:1(9Z)) => 2-MLCL(15:0cyclo/0:0/18:1(9Z)/18:1(9Z)); enzyme: Cardiolipin-specific deacylase 1, mitochondrial; found in 2 microbes, among them Saccharomyces cerevisiae, Schizosaccharomyces pombe; source RHEA
CL(15:0cyclo/18:1(9Z)/18:1(9Z)/19:0cycv8c) => 2-MLCL(15:0cyclo/0:0/18:1(9Z)/19:0cycv8c); enzyme: Cardiolipin-specific deacylase 1, mitochondrial; found in 2 microbes, among them Saccharomyces cerevisiae, Schizosaccharomyces pombe; source RHEA
CL(15:0cyclo/18:1(9Z)/19:0cycv8c/15:0cyclo) => 2-MLCL(15:0cyclo/18:1(9Z)/19:0cycv8c/0:0); enzyme: Cardiolipin-specific deacylase 1, mitochondrial; found in 2 microbes, among them Saccharomyces cerevisiae, Schizosaccharomyces pombe; source RHEA
CL(15:0cyclo/18:1(9Z)/19:0cycv8c/18:1(9Z)) => 2-MLCL(15:0cyclo/0:0/19:0cycv8c/18:1(9Z)); enzyme: Cardiolipin-specific deacylase 1, mitochondrial; found in 2 microbes, among them Saccharomyces cerevisiae, Schizosaccharomyces pombe; source RHEA
CL(15:0cyclo/18:1(9Z)/19:0cycv8c/19:0cycv8c) => 2-MLCL(15:0cyclo/18:1(9Z)/19:0cycv8c/0:0); enzyme: Cardiolipin-specific deacylase 1, mitochondrial; found in 2 microbes, among them Saccharomyces cerevisiae, Schizosaccharomyces pombe; source RHEA
CL(15:0cyclo/19:0cycv8c/14:0/15:0cyclo) => 2-MLCL(15:0cyclo/0:0/14:0/15:0cyclo); enzyme: Cardiolipin-specific deacylase 1, mitochondrial; found in 2 microbes; source RHEA
CL(15:0cyclo/19:0cycv8c/14:0/19:0cycv8c) => 2-MLCL(15:0cyclo/0:0/14:0/19:0cycv8c); enzyme: Cardiolipin-specific deacylase 1, mitochondrial; found in 2 microbes, among them Saccharomyces cerevisiae, Schizosaccharomyces pombe; source RHEA
CL(15:0cyclo/19:0cycv8c/15:0cyclo/14:0) => 2-MLCL(15:0cyclo/0:0/15:0cyclo/14:0); enzyme: Cardiolipin-specific deacylase 1, mitochondrial; found in 2 microbes, among them Saccharomyces cerevisiae, Schizosaccharomyces pombe; source RHEA
CL(15:0cyclo/19:0cycv8c/15:0cyclo/17:0cycw7c) => 2-MLCL(15:0cyclo/19:0cycv8c/15:0cyclo/0:0); enzyme: Cardiolipin-specific deacylase 1, mitochondrial; found in 2 microbes, among them Saccharomyces cerevisiae, Schizosaccharomyces pombe; source RHEA
CL(15:0cyclo/19:0cycv8c/15:0cyclo/19:0cycv8c) => 2-MLCL(15:0cyclo/19:0cycv8c/15:0cyclo/0:0); enzyme: Cardiolipin-specific deacylase 1, mitochondrial; found in 2 microbes, among them Saccharomyces cerevisiae, Schizosaccharomyces pombe; source RHEA
CL(15:0cyclo/19:0cycv8c/16:0/16:0) => 2-MLCL(15:0cyclo/0:0/16:0/16:0); enzyme: Cardiolipin-specific deacylase 1, mitochondrial; found in 2 microbes, among them Saccharomyces cerevisiae, Schizosaccharomyces pombe; source RHEA
CL(15:0cyclo/19:0cycv8c/16:0/19:0cycv8c) => 2-MLCL(15:0cyclo/0:0/16:0/19:0cycv8c); enzyme: Cardiolipin-specific deacylase 1, mitochondrial; found in 2 microbes, among them Saccharomyces cerevisiae, Schizosaccharomyces pombe; source RHEA
CL(15:0cyclo/19:0cycv8c/16:1(9Z)/16:1(9Z)) => 2-MLCL(15:0cyclo/0:0/16:1(9Z)/16:1(9Z)); enzyme: Cardiolipin-specific deacylase 1, mitochondrial; found in 2 microbes, among them Saccharomyces cerevisiae, Schizosaccharomyces pombe; source RHEA
CL(15:0cyclo/19:0cycv8c/16:1(9Z)/19:0cycv8c) => 2-MLCL(15:0cyclo/0:0/16:1(9Z)/19:0cycv8c); enzyme: Cardiolipin-specific deacylase 1, mitochondrial; found in 2 microbes, among them Saccharomyces cerevisiae, Schizosaccharomyces pombe; source RHEA
CL(15:0cyclo/19:0cycv8c/17:0cycw7c/15:0cyclo) => 2-MLCL(15:0cyclo/19:0cycv8c/17:0cycw7c/0:0); enzyme: Cardiolipin-specific deacylase 1, mitochondrial; found in 2 microbes, among them Saccharomyces cerevisiae, Schizosaccharomyces pombe; source RHEA
CL(15:0cyclo/19:0cycv8c/17:0cycw7c/17:0cycw7c) => 2-MLCL(15:0cyclo/19:0cycv8c/17:0cycw7c/0:0); enzyme: Cardiolipin-specific deacylase 1, mitochondrial; found in 2 microbes, among them Saccharomyces cerevisiae, Schizosaccharomyces pombe; source RHEA
CL(15:0cyclo/19:0cycv8c/18:1(9Z)/18:1(9Z)) => 2-MLCL(15:0cyclo/0:0/18:1(9Z)/18:1(9Z)); enzyme: Cardiolipin-specific deacylase 1, mitochondrial; found in 2 microbes, among them Saccharomyces cerevisiae, Schizosaccharomyces pombe; source RHEA
CL(15:0cyclo/19:0cycv8c/18:1(9Z)/19:0cycv8c) => 2-MLCL(15:0cyclo/0:0/18:1(9Z)/19:0cycv8c); enzyme: Cardiolipin-specific deacylase 1, mitochondrial; found in 2 microbes, among them Saccharomyces cerevisiae, Schizosaccharomyces pombe; source RHEA
CL(15:0cyclo/19:0cycv8c/19:0cycv8c/14:0) => 2-MLCL(15:0cyclo/0:0/19:0cycv8c/14:0); enzyme: Cardiolipin-specific deacylase 1, mitochondrial; found in 2 microbes, among them Saccharomyces cerevisiae, Schizosaccharomyces pombe; source RHEA
CL(15:0cyclo/19:0cycv8c/19:0cycv8c/15:0cyclo) => 2-MLCL(15:0cyclo/15:0cyclo/19:0cycv8c/0:0); enzyme: Cardiolipin-specific deacylase 1, mitochondrial; found in 2 microbes, among them Saccharomyces cerevisiae, Schizosaccharomyces pombe; source RHEA
CL(15:0cyclo/19:0cycv8c/19:0cycv8c/16:0) => 2-MLCL(15:0cyclo/0:0/19:0cycv8c/16:0); enzyme: Cardiolipin-specific deacylase 1, mitochondrial; found in 2 microbes, among them Saccharomyces cerevisiae, Schizosaccharomyces pombe; source RHEA
CL(15:0cyclo/19:0cycv8c/19:0cycv8c/16:1(9Z)) => 2-MLCL(15:0cyclo/0:0/19:0cycv8c/16:1(9Z)); enzyme: Cardiolipin-specific deacylase 1, mitochondrial; found in 2 microbes, among them Saccharomyces cerevisiae, Schizosaccharomyces pombe; source RHEA
CL(15:0cyclo/19:0cycv8c/19:0cycv8c/18:1(9Z)) => 2-MLCL(15:0cyclo/0:0/19:0cycv8c/18:1(9Z)); enzyme: Cardiolipin-specific deacylase 1, mitochondrial; found in 2 microbes, among them Saccharomyces cerevisiae, Schizosaccharomyces pombe; source RHEA
CL(15:0cyclo/19:0cycv8c/19:0cycv8c/19:0cycv8c) => 2-MLCL(15:0cyclo/0:0/19:0cycv8c/19:0cycv8c); enzyme: Cardiolipin-specific deacylase 1, mitochondrial; found in 2 microbes, among them Saccharomyces cerevisiae, Schizosaccharomyces pombe; source RHEA
CL(15:1(11Z)/15:1(11Z)/15:1(11Z)/15:1(11Z)) => 2-MLCL(15:1(11Z)/0:0/15:1(11Z)/15:1(11Z)); enzyme: Cardiolipin-specific deacylase 1, mitochondrial; found in 2 microbes, among them Saccharomyces cerevisiae, Schizosaccharomyces pombe; source RHEA
CL(15:1(11Z)/15:1(11Z)/15:1(11Z)/15:1(9Z)) => 2-MLCL(15:1(11Z)/15:1(11Z)/15:1(11Z)/0:0); enzyme: Cardiolipin-specific deacylase 1, mitochondrial; found in 2 microbes, among them Saccharomyces cerevisiae, Schizosaccharomyces pombe; source RHEA
CL(15:1(11Z)/15:1(11Z)/15:1(11Z)/23:1(11Z)) => 2-MLCL(15:1(11Z)/0:0/15:1(11Z)/23:1(11Z)); enzyme: Cardiolipin-specific deacylase 1, mitochondrial; found in 2 microbes, among them Saccharomyces cerevisiae, Schizosaccharomyces pombe; source RHEA
CL(15:1(11Z)/15:1(11Z)/15:1(11Z)/23:1(9Z)) => 2-MLCL(15:1(11Z)/0:0/15:1(11Z)/23:1(9Z)); enzyme: Cardiolipin-specific deacylase 1, mitochondrial; found in 2 microbes, among them Saccharomyces cerevisiae, Schizosaccharomyces pombe; source RHEA
CL(15:1(11Z)/15:1(11Z)/15:1(11Z)/25:0) => 2-MLCL(15:1(11Z)/0:0/15:1(11Z)/25:0); enzyme: Cardiolipin-specific deacylase 1, mitochondrial; found in 2 microbes, among them Saccharomyces cerevisiae, Schizosaccharomyces pombe; source RHEA
CL(15:1(11Z)/15:1(11Z)/15:1(11Z)/25:1(11Z)) => 2-MLCL(15:1(11Z)/0:0/15:1(11Z)/25:1(11Z)); enzyme: Cardiolipin-specific deacylase 1, mitochondrial; found in 2 microbes, among them Saccharomyces cerevisiae, Schizosaccharomyces pombe; source RHEA

Reaction type: Deacylation